Curated chemical-gene interactions, Comparative Toxicogenomics Database
Organism: Ovis aries

Effects on cell and tissue processes:
- the compound results in decreased carbonate dehydratase activity, in Blood (PMID 29984873)

Compound: Mercury (MeSH D008628)
